TBX6
Type: protein
Organism: Homo sapiens
Identifier: O95947
Protein name: T-box transcription factor TBX6

Curated causal relations that act on it:
- SMAD6 (SMAD family member 6) destabilizes TBX6 by binding.
  Evidence (PMID 19561075; Homo sapiens, HEK-293 cell): Smad6 mediates Tbx6 ubiquitination and proteasomal degradation. Tbx6 forms a ternary complex with Smad6 and Smurf1. Here, we report that Tbx6 interacts directly with Smad6, an inhibitory Smad that antagonizes the BMP signal. This interaction is mediated through the Mad homology 2 (MH2) domain of Smad6 and residues 90-180 of Tbx6. We demonstrate that Smad6 facilitates the degradation of Tbx6 protein through recruitment of Smurf1, a ubiquitin E3 ligase.
- SMURF1 (E3 ubiquitin-protein ligase SMURF1) destabilizes TBX6 by polyubiquitination.
  Evidence (PMID 19561075; Homo sapiens, HEK-293 cell): Smad6 mediates Tbx6 ubiquitination and proteasomal degradation. Tbx6 forms a ternary complex with Smad6 and Smurf1. Here, we report that Tbx6 interacts directly with Smad6, an inhibitory Smad that antagonizes the BMP signal. This interaction is mediated through the Mad homology 2 (MH2) domain of Smad6 and residues 90-180 of Tbx6. We demonstrate that Smad6 facilitates the degradation of Tbx6 protein through recruitment of Smurf1, a ubiquitin E3 ligase.